Automatic matches of the figure's words to Homo sapiens gene names (unchecked): RCE1, ICMT, HRAS, NRAS, RHO

Caption: Processes of the three major classes for protein lipidation. a N-myristoylation is a co-translational lipid modification involving the irreversible covalent attachment of a myristoyl group (a 14-carbon saturated fatty acid derived from myristoyl-CoA) onto the N-terminal glycine residue of target proteins. During translation, the initiator methionine is typically removed by Methionine aminopeptidase 2 (MetAP2), exposing a glycine suitable for lipidation. This reaction is catalyzed by two closely related enzymes, N-myristoyltransferase 1 and 2 (NMT1/2), which display high catalytic efficiency (k_cat/K_M ~ 1.33 × 10^4 M⁻1 s⁻1), depending on the substrate peptide sequence context. Mechanistically, upon substrate binding, NMT1/2 enzymes undergo conformational transitions from an open, ligand-free state to a closed, catalytically competent state, precisely aligning peptide substrates and myristoyl-CoA for effective acyl transfer. The resultant irreversible lipid modification ensures stable membrane anchoring, thereby critically regulating protein trafficking, localization, and signaling pathways. b S-palmitoylation is a reversible, post-translational modification that typically occurs at the Golgi apparatus through a two-step enzymatic process. Initially, zinc finger DHHC-type palmitoyltransferases (ZDHHCs) undergo auto-palmitoylation, covalently attaching a 16-carbon palmitate derived from palmitoyl-CoA to their own cysteine residue. Subsequently, this palmitate moiety is transferred onto specific cysteine residues of substrate proteins. ZDHHC family members, such as ZDHHC20, exhibit high catalytic efficiency (k_cat/K_M ~ 1.13 × 10^5 M⁻1 s⁻1), facilitating rapid and selective protein S-palmitoylation. S-palmitoylated proteins typically display an enhanced affinity for plasma membrane localization, particularly within lipid rafts, influencing their trafficking, membrane partitioning, and downstream signaling dynamics. The reversible nature of this modification is mediated by depalmitoylation enzymes, predominantly acyl-protein thioesterases (APTs) and α/β hydrolase domain-containing proteins (ABHDs). These enzymes remove the palmitoyl group, enabling dynamic and reversible cycling of substrate proteins between intracellular compartments and the plasma membrane, thus fine-tuning protein function in response to cellular cues. c S-prenylation is a form of irreversible lipid modification initiated by the enzymatic attachment of either a farnesyl (15-carbon) or geranylgeranyl (20-carbon) isoprenoid lipid group to cysteine residues located within the conserved C-terminal CAAX motif (where C is cysteine, A an aliphatic amino acid, X determines prenylation specificity). Farnesyltransferase (FTase, catalytic efficiency k_cat/K_M ~ 1.8 × 10^5 M⁻1 s⁻1) and geranylgeranyltransferase (GGTase) catalyze these reactions, utilizing prenyl donors derived from intermediates of the mevalonate (MVA) pathway, farnesyl pyrophosphate (FPP) and geranylgeranyl pyrophosphate (GGPP), respectively. Prenylation markedly increases protein hydrophobicity, facilitating initial association with the cytosolic leaflet of the endoplasmic reticulum (ER). Subsequent post-prenylation modifications occur at the ER membrane, involving two sequential enzymatic steps to further enhance membrane affinity: Ras-converting enzyme 1 (Rce1) cleaves off the terminal -AAX amino acid residues. Isoprenylcysteine carboxyl methyltransferase (ICMT) then carboxymethylates the newly exposed C-terminal prenylcysteine residue. Different prenylated proteins exhibit distinct membrane-targeting strategies. NRAS and HRAS undergo additional S-palmitoylation by ZDHHC, which stabilizes their plasma membrane association within lipid rafts. In contrast, KRAS4B membrane localization primarily depends on electrostatic interactions facilitated by Phosphodiesterase δ (PDEδ) shuttle proteins. Meanwhile, prenylated small GTPases of the Rho and Rab families initially bind to guanine nucleotide dissociation inhibitors (GDIs) in the cytosol, before their transfer to the plasma membrane, regulating membrane cycling and signaling dynamics. ABHD: α/β-Hydrolase domain-containing protein; APT: Acyl-protein thioesterase; ARL2/3: ADP-ribosylation factor-like protein 2/3; FTase: Farnesyltransferase; GDI: Guanine nucleotide dissociation inhibitor; GDF: Guanine nucleotide dissociation factor; GGTase: Geranylgeranyltransferase; ICMT: Isoprenylcysteine carboxyl methyltransferase; NMT: N-myristoyltransferase; PDEδ:Phosphodiesterase δ; RAB: Ras-related in brain protein; RCE1: Ras-converting enzyme 1; RAS: Rat sarcoma viral oncogene homolog; RHO: Ras homolog family member; ZDHHC: Zinc finger DHHC-type containing protein
Paper: Protein lipidation in the tumor microenvironment: enzymology, signaling pathways, and therapeutics. Mengke Xu, et al. Mol Cancer. 2025;24(NA). PMC12057185, F2
Pathway figure: Processes of the three major classes for protein lipidation
